Pathway figure: 5-Demethylnobiletin Inhibits Cell Proliferation, Downregulates ID1 Expression, Modulates the NFKB/TNFA Pathway and Exerts Antileukemic Effects in AML Cells
Paper: 5-Demethylnobiletin Inhibits Cell Proliferation, Downregulates ID1 Expression, Modulates the NF-κB/TNF-α Pathway and Exerts Antileukemic Effects in AML Cells. Pei-Yi Chen, et al. Int J Mol Sci. 2022 Jul;23(13):7392. PMC9266321, F9

Caption: A hypothetical mechanism of the antileukemic effects of 5-demethyl NOB in human AML cells. 5-Demethyl NOB inhibits leukemia cell proliferation through the regulation of cell cycle arrest, apoptosis, cell differentiation, cell growth, and the NF-κB/TNF-α-mediated inflammatory response. 5-Demethyl NOB regulates cell proliferation through a substantial reduction in ID1 expression in AML cells. Cytarabine combined with 5-demethyl NOB showed a synergistic effect on the reduction of cell viability in AML cells.
